Decreased proximal tubular vectorial transport leads to Chemical induced Fanconi syndrome
Key event relationship 1812, AOP-Wiki
Upstream event: Decreased proximal tubular vectorial transport
Downstream event: Chemical induced Fanconi syndrome

Part of:
- Inhibition of complex I of the electron transport chain leading to chemical induced Fanconi syndrome (AOP 276)

Description:
A direct consequence of decreased vectorial transport at the proximal tubule is a lack of reabsorption of water and solutes from the primary urine. This can lead to a sustained deficiency in electrolytes (bicarbonate, phosphate, potassium) and water characteristic of Fanconi syndrome.

Biological plausibility:
Chemical-induced forms of Fanconi syndrome have been described. As in congenital forms, these are characterised by a loss of water and solutes in the urine due to insufficient reabsorption at the proximal tubule. Chemicals that show such an effect on the apical to basolateral transport in proximal tubule cells in vitro are thus likely to have this effect in vivo. Other aspects of the etiology that are not modeled by in vitro proximal tubule models are bone-related illnesses and weight faltering.

Empirical evidence:
The link between chemical exposure and induction of Fanconi syndrome (FS) in humans has been primarily studied for pharmaceuticals. Several drugs have been associated with the induction of FS, such as the anti-cancer drugs cisplatin and ifosfamide, the antivirals tenofovir, adefovir and cidofovir, the anti-epileptic drug sodium valproate and even aspirin. For a recent review, see (Hall, Bass, & Unwin, 2014).
Upon study of the literature on drug-induced FS, two patterns appear. Some drugs linked to FS have been shown to have a reversible effect after discontinuation of treatment while others had an irreversible effect or were even associated with FS years after the end of treatment.
Cases of reversible FS were observed upon treatment with the anti-epileptic drug sodium valproate (Knights, Thekkekkara, Morris, & Finlay, 2016)(Yoshikawa, Watanabe, & Abe, 2002)(Lande, Kim, Bartlett, & Guay-Woodford, 1993). This was however mostly described in infants and children.
Patients treated with the antiretroviral tenofovir disoproxil fumarate (TDF) can also develop renal injury, including FS (reviewed by (Tourret, Deray, & Isnard-Bagnis, 2013). Partial recovery of renal function after discontinuation of TDF treatment has been described in adults. (Karras et al., 2003) showed that in a small group of 3 HIV patients treated with TDF, discontinuation of TDF treatment could reverse proteinuria, leukocyturia, hypophosphatemia, acidosis, and hypokalemia in the 2 patients with the most severe renal dysfunction. Signs of irreversible damage were however still present for those 2 patients, as indicated by high blood creatinine levels. For the third patient with milder symptoms, TDF discontinuation alleviated the symptoms of renal toxicity.
While the effects of sodium valproate and TDF are observed during treatment (usually after a few months), other drugs such as anti-cancer therapeutics have been shown to induce FS long after the end of treatment (e.g. ifosfamide and platinum compounds (Di Cataldo et al., 1999)). This suggests that exposure to the chemical(s) led to tubular injury that resulted in impaired tubular reabsorption after a certain threshold of damage was reached. This is consistent with the development of most renal diseases where the renal reserve of nephron is progressively deteriorating until a threshold is reached where the remaining pool of nephrons is not sufficient to perform proper renal function.

References:
Di Cataldo, A., Palumbo, M., Pittalà, D., Renis, M., Schilirò, G., Russo, A., ... Li Volti, S. (1999). Deletions in the mitochondrial DNA and decrease in the oxidative phosphorylation activity of children with Fanconi syndrome secondary to antiblastic therapy. American Journal of Kidney Diseases : The Official Journal of the National Kidney Foundation, 34(1), 98–106. https://doi.org/10.1053/AJKD03400098
Hall, A. M., Bass, P., & Unwin, R. J. (2014). Drug-induced renal fanconi syndrome. Qjm, 107(4), 261–269. https://doi.org/10.1093/qjmed/hct258
Karras, A., Lafaurie, M., Furco, A., Bourgarit, A., Droz, D., Sereni, D., ... Molina, J. (2003). Tenofovir‐Related Nephrotoxicity in Human Immunodeficiency Virus–Infected Patients: Three Cases of Renal Failure, Fanconi Syndrome, and Nephrogenic Diabetes Insipidus. Clinical Infectious Diseases, 36(8), 1070–1073. https://doi.org/10.1086/368314
Knights, M., Thekkekkara, T., Morris, A., & Finlay, E. (2016). Sodium valproate-induced Fanconi type proximal renal tubular acidosis: Table 1. BMJ Case Reports, 2016, bcr2015213418. https://doi.org/10.1136/bcr-2015-213418
Lande, M. B., Kim, M. S., Bartlett, C., & Guay-Woodford, L. M. (1993). Reversible Fanconi syndrome associated with valproate therapy. The Journal of Pediatrics, 123(2), 320–2. Retrieved from http://www.ncbi.nlm.nih.gov/pubmed/7688423
Tourret, J., Deray, G., & Isnard-Bagnis, C. (2013). Tenofovir effect on the kidneys of HIV-infected patients: a double-edged sword? Journal of the American Society of Nephrology : JASN, 24(10), 1519–27. https://doi.org/10.1681/ASN.2012080857
https://doi.org/10.1016/j.bcp.2009.03.025
Yoshikawa, H., Watanabe, T., & Abe, T. (2002). Fanconi syndrome caused by sodium valproate: report of three severely disabled children. https://doi.org/10.1053/ejpn.2002.0585